Pathway figure: NRF2 in Bone Metabolism – Friend or Foe?
Paper: The Role of NRF2 in Bone Metabolism – Friend or Foe?. Jie Han, et al. Front Endocrinol (Lausanne). 2022;13:813057. PMC8906930, F4
Automatic matches of the figure's words to Homo sapiens gene names (unchecked): MAFB, MYC, TRAF6, NFATC1, CALCR, 100187907, CTSK, DCSTAMP, RGS12
Automatic matches of the figure's words to Mus musculus gene names (unchecked): Mafb, Myc, Traf6, Nfatc1, Calcr, Ctsk, Rgs12

Caption: Potential mechanisms by which NRF2 inhibits osteoclast differentiation: RANKL-induced ROS production and several other signaling pathways are crucial to osteoclast formation. By regulating the production of ROS and the expression levels of NF-κB, MAPKs, AP-1 as well as mitochondrial generation and other related signaling pathways, the NRF2/ARE signaling pathway ultimately inhibits the activity of NFATC1, a key transcription factor for osteoclast differentiation, thereby inhibiting osteoclast differentiation. (Dotted blue arrows indicate molecular displacement; the solid blue arrow indicates the subsequent effect; the red “T” line indicates inhibition).
